# diphthine synthase
EC 2.1.1.98
Class: Transferases > Transferring one-carbon groups > Methyltransferases
Systematic name: S-adenosyl-L-methionine:2-[(3S)-3-carboxy-3-aminopropyl]-L-histidine-[translation elongation factor 2] methyltransferase (diphthine-[translation elongation factor 2]-forming)
Also called: S-adenosyl-L-methionine:elongation factor 2 methyltransferase (ambiguous); diphthine methyltransferase (ambiguous); S-adenosyl-L-methionine:2-(3-carboxy-3-aminopropyl)-L-histidine-[translation elongation factor 2] methyltransferase; Dph5 (ambiguous)

Reaction
- 3 S-adenosyl-L-methionine + 2-[(3S)-3-carboxy-3-aminopropyl]-L-histidine-[translation elongation factor 2] = 3 S-adenosyl-L-homocysteine + diphthine-[translation elongation factor 2] (overall reaction)
- (1a) S-adenosyl-L-methionine + 2-[(3S)-3-carboxy-3-aminopropyl]-L-histidine-[translation elongation factor 2] = S-adenosyl-L-homocysteine + 2-[(3S)-3-carboxy-3-(methylamino)propyl]-L-histidine-[translation elongation factor 2]
- (1b) S-adenosyl-L-methionine + 2-[(3S)-3-carboxy-3-(methylamino)propyl]-L-histidine-[translation elongation factor 2] = S-adenosyl-L-homocysteine + 2-[(3S)-3-carboxy-3-(dimethylamino)propyl]-L-histidine-[translation elongation factor 2]
- (1c) S-adenosyl-L-methionine + 2-[(3S)-3-carboxy-3-(dimethylamino)propyl]-L-histidine-[translation elongation factor 2] = S-adenosyl-L-homocysteine + diphthine-[translation elongation factor 2]

Reactions in KEGG
- 3 S-Adenosyl-L-methionine + Peptide 2-(3-carboxy-3-aminopropyl)-L-histidine <=> 3 S-Adenosyl-L-homocysteine + Peptide diphthine (R10306)
- S-Adenosyl-L-methionine + Peptide 2-(3-carboxy-3-aminopropyl)-L-histidine <=> S-Adenosyl-L-homocysteine + Peptide 2-[3-carboxy-3-(methylammonio)propyl]-L-histidine (R04481)
- S-Adenosyl-L-methionine + Peptide 2-[3-carboxy-3-(methylammonio)propyl]-L-histidine <=> S-Adenosyl-L-homocysteine + Peptide 2-[3-carboxy-3-(dimethylammonio)propyl]-L-histidine (R08468)
- S-Adenosyl-L-methionine + Peptide 2-[3-carboxy-3-(dimethylammonio)propyl]-L-histidine <=> S-Adenosyl-L-homocysteine + Peptide diphthine (R08469)

Substrates
- S-adenosyl-L-methionine; 2-[(3S)-3-carboxy-3-aminopropyl]-L-histidine-[translation elongation factor 2]; 2-[(3S)-3-carboxy-3-(methylamino)propyl]-L-histidine-[translation elongation factor 2]; 2-[(3S)-3-carboxy-3-(dimethylamino)propyl]-L-histidine-[translation elongation factor 2]

Products
- S-adenosyl-L-homocysteine; diphthine-[translation elongation factor 2]; 2-[(3S)-3-carboxy-3-(methylamino)propyl]-L-histidine-[translation elongation factor 2]; 2-[(3S)-3-carboxy-3-(dimethylamino)propyl]-L-histidine-[translation elongation factor 2]

Comment
- This archaeal enzyme produces the trimethylated product diphthine, which is converted into diphthamide by EC 6.3.1.14, diphthine---ammonia ligase. Different from the eukaryotic enzyme, which produces diphthine methyl ester (cf. EC 2.1.1.314). In the archaeon Pyrococcus horikoshii the enzyme acts on His600 of elongation factor 2.

Orthologs
- diphthine synthase (dph5, K20215)

History
- EC 2.1.1.98 created 1990, modified 2013, modified 2015

References
- Zhu X et al. Reconstitution of diphthine synthase activity in vitro. Biochemistry 49:9649-57 (2010) PMID:20873788
